Protein complexes predicted from mass spectrometry experiments, hu.MAP 3.0, confidence level 1 of 6 (1 is the highest)
Organism: Homo sapiens

Complex 01080.1: HRAS, EFR3A, RAET1L, ERICH5, ZDHHC23, CCNY, C12orf75
Complex 01081.1: COXFA4, CPT1A
Complex 01082.1: MSRB3, KLHL7
Complex 01083.1: PRRT4, CEACAM8, KLHDC9, ZPLD1
Complex 01084.1: ZBTB38, SIRT1
Complex 01085.1: TSPAN11, POMC
Complex 01086.1: ALDH5A1, MSRB2
Complex 01087.1: DNMT1, FEN1
Complex 01088.1: NELFE, IGHMBP2, XYLT1, NELFCD, NELFB, TMEM141, NELFA
Complex 01089.1: SRC, TRMO, TRMT9B
Complex 01090.1: LAMA1, SLC25A1
Complex 01091.1: AKIRIN2, ARHGEF18, AKIRIN1
Complex 01092.1: TBXA2R, LRRC10
Complex 01093.1: GPC5, FXYD6
Complex 01094.1: KIR2DL1, FAM114A2
Complex 01095.1: HBD, PCDH20
Complex 01096.1: WWP2, CPSF6, TMEM255A, RC3H1, OTUD7B, USP6NL, TMEM51
Complex 01097.1: AHCY, C1orf50
Complex 01098.1: KCNA10, NAT14
Complex 01099.1: CAPG, SLAMF1, DHRS9, CHIC2
Complex 01100.1: MSTN, GDF11, PRTG
Complex 01101.1: LVRN, PLVAP
Complex 01102.1: ZFP36L1, KLHL23, AMDHD1
Complex 01103.1: YLPM1, CCDC70, SLTM
Complex 01104.1: UPP2, GFUS
Complex 01105.1: FOXA1, AZIN2
Complex 01106.1: GJA8, OLFM4
Complex 01107.1: CLEC16A, RNF41, ENOPH1
Complex 01108.1: HAND1, HAND2
Complex 01109.1: WDTC1, SERPINB11
Complex 01110.1: DCUN1D3, ASB2
Complex 01111.1: CYYR1, MAGI1, PRRG4
Complex 01112.1: CD6, VEZF1, DZIP1L, MYNN, DUSP12
Complex 01113.1: TRIP10, ARHGAP44, FNBP1L, ARHGAP17, SH3BP1
Complex 01114.1: PRPSAP2, PRPS1L1, PRPS1, LIPE, PRPSAP1, IVNS1ABP
Complex 01115.1: SEC24B, C8G, TMEM255A
Complex 01116.1: AARS2, PTRH1
Complex 01117.1: MAPK4, ASTL
Complex 01118.1: GABARAP, GABARAPL1
Complex 01119.1: CCP110, CEP131
